# pseudouridylate synthase
EC 4.2.1.70
Class: Lyases > Carbon-oxygen lyases > Hydro-lyases
Systematic name: uracil hydro-lyase (adding D-ribose 5-phosphate; pseudouridine-5'-phosphate-forming)
Also called: pseudouridylic acid synthetase; pseudouridine monophosphate synthetase; 5-ribosyluracil 5-phosphate synthetase; pseudouridylate synthetase; upsilonUMP synthetase; uracil hydro-lyase (adding D-ribose 5-phosphate); YeiN; pseudouridine-5'-phosphate glycosidase

[Reaction]
  uracil + D-ribose 5-phosphate = pseudouridine 5'-phosphate + H2O

[Reactions in KEGG]
  Uracil + D-Ribose 5-phosphate <=> Pseudouridine 5'-phosphate + H2O (R01055)

[Substrates]
  uracil; D-ribose 5-phosphate

[Products]
  pseudouridine 5'-phosphate; H2O

[Pathways]
  Pyrimidine metabolism (map00240)
  Metabolic pathways (map01100)

[Comment]
  The reaction it readily reversible. While the enzymes from Tetrahymena pyriformis and Agrobacterium tumefaciens produce pseudouridine 5'-phosphate the enzyme from Escherichia coli functions as a pseudouridine-5'-phosphate glycosidase in vivo [5].

[Orthologs]
  pseudouridylate synthase (psuG, K16329): Arabidopsis AT1G50510; E. coli psuG
  pseudouridylate synthase / pseudouridine kinase (K16330)

[History]
  EC 4.2.1.70 created 1978

[References]
  HEINRIKSON RL and GOLDWASSER E. STUDIES ON THE BIOSYNTHESIS OF 5-RIBOSYLURACIL  5'-MONOPHOSPHATE IN TETRAHYMENA PYRIFORMIS. J Biol Chem 239:1177-87 (1964) PMID:14165924
  Matsushita T and Davis FF. Studies on pseudouridylic acid synthetase from various sources. Biochim Biophys Acta 238:165-73 (1971) PMID:4936431
  Remsen JF et al. Enzymatic synthesis of deoxypseudouridylic acid and a study of certain of its properties. Biochim Biophys Acta 281:481-7 (1972) PMID:4569284
  Suzuki T and Hochster RM. On the biosynthesis of pseudouridine and of pseudouridylic acid in Agrobacterium tumefaciens. Can J Biochem 44:259-72 (1966) PMID:5942965
  Preumont A et al. Molecular identification of pseudouridine-metabolizing enzymes. J Biol Chem 283:25238-46 (2008) PMID:18591240
